ARE2, Are2p (Saccharomyces cerevisiae S288c)
============================================

Lipid-related gene in the LIPID MAPS Proteome Database (LMP007351). Gene ID 855753. UniProt P53629.

Synonyms: SAT1
Alternate names: Are2p
EC Number: 2.3.1.26
Catalytic Activity: Acyl-CoA + cholesterol = CoA + cholesterol ester.
Function: Ensures probably most of the acyltransferase activity. Suppression of ARE2 reduces sterol ester levels to 25% of the normal value.
Similarity: Belongs to the membrane-bound acyltransferase family. Sterol o-acyltransferase subfamily. {ECO:0000305}.
Subcellular Location: Endoplasmic reticulum membrane; Multi-pass membrane protein.
KEGG pathways: Steroid biosynthesis
BioCyc pathways: sterol:steryl ester interconversion; sterol:steryl ester interconversion (yeast)
GO function: ergosterol O-acyltransferase activity (IMP)
GO process: ergosterol metabolic process (IMP)
GO component: endoplasmic reticulum (IDA); integral component of membrane (IEA); Fcholesterol O-acyltransferase activity (IEA)
Domains: Membrane bound O-acyl transferase, MBOAT; Sterol O-acyltransferase, ACAT/DAG/ARE types